Automatic matches of the figure's words to Homo sapiens gene names (unchecked): LEAP2, GHR, SMAD2, SMAD3, SIRT1, SMAD7, SOD2, JAK2, SRC, RHEB, SMAD4, MTOR, ULK1, ATG13

Caption: Ghrelin-induced effector pathways and unavowed signaling hotspots. Ghrelin activates the cascade via GHSR1a/CaMKKβ/AMPK to suppress endoplasmic reticulum stress. LEAP2 has been suggested to inhibit GHSR1a. Ghrelin-activated AMPK inhibits mTOR via activation of TSC and inactivation of Raptor, leading to reduced phosphorylation of ULK1 and therefore enhanced ULK1 kinase activity which triggers autophagy (). Ghrelin’s pro-autophagic effect has been shown to improve hepatosteatosis by increasing abundance of mtDNA and inducing mitochondrial free fatty acid β-oxidation. Not only CaMKKβ but also SIRT1-p53 modulates AMPK in the setting of autophagy (e.g., in hypothalamic ghrelin signaling). Ghrelin can act pro-autophagically via the growth hormone (GH) under fat-depleted famine conditions by activating GH receptor-mediated JKA2-pStat cascades. Furthermore, ghrelin has been shown to upregulate antifibrotic (miR-30a) microRNA and downregulate profibrotic (miR-21) microRNA, thus affecting the TGF-β1-Smad pathway and ameliorating skeletal muscle fibrosis upon injury. Plasma membrane-associated GOAT has been proposed to locally convert desacylghrelin to ghrelin. Also desacylghrelin can stimulate the AMPK activity in order to induce autophagy by decreasing reactive oxygen species accumulation and apoptosis, thereby protecting e.g., cardiomyocytes from ischemic injury. Furthermore, desacylghrelin has been shown to stimulate SOD-2 which leads to increased expression of miR-221 and miR-222. In turn, these miRs suppress p57kip2 expression in satellite cells of skeletal muscle, thereby accelerating cell cycle re-entry and proliferation. These events facilitate muscle regeneration. Desacylghrelin-mediated SOD-2 upregulation also increases myogenesis and decreases reactive oxygen species generation, thus promoting tissue regeneration after injury (). It has remained unclear whether desacylghrelin/ghrelin can be internalized by the target cells and may act in the cytoplasm, e.g., on AKT or ERK1,2 or by far, whether ghrelin can translocate to the nucleus and affect gene expression. Does ghrelin also associate with cell adhesion molecules (CAMs) or other binding partners at the plasma membrane and/or undergo recycling? It is possible that the desacylghrelin/ghrelin-mediated signaling cascades might be highly intertwined with the signaling cascades mediated by the CAMs. CAMs, such as cadherins, form signaling units with TGF-β1. The interplay between CAMs with their binding partners leads to recruitment of catenins and junction plakoglobin to the nucleus and regulate transcription [e.g., α-catenin can regulate actin bundling (AKT)]. CAMs convey also signals to kinases (for example, SRC family kinases and the Tyr-protein kinase) and phosphatases (PLCγ). Given that the CAM-mediated cascades govern morphogenic events such as cytoskeletal reorganization, process formation, neurite outgrowth and dynamic events like proliferation and migration (), it is conceivable that one possible action of ghrelin to stimulate regeneration could be via affecting these CAM-cascades. AKT (actin); AMPK (5’ adenosine monophosphate-activated protein kinase); Atg13 (autophagy-related); CaMKIIα (Ca2+-calmodulin-dependent kinase); CAMKKβ (Calcium/calmodulin-dependent protein kinase kinase 2); CREB (cAMP response element-binding protein); ECM (extracellular matrix); ERK1,2 (extracellular regulated kinase); Frs2α (substrate of fibroblast growth factor receptor); GHSR1a (growth hormone secretagogue receptor 1a); Gα,β,γ (G protein alpha, beta and gamma subunits); IP3 (inositol triphosphate); JAK2 (Janus kinase 2); LEAP (Liver-expressed antimicrobial peptide 2); mTOR (mechanistic target of rapamycin); P38 MAPK (p38 mitogen-activated protein kinases); P53 (protein p53); P57kip2 (Cyclin-dependent kinase inhibitor 1C); PLCβ (phospholipase C); PLCγ (phospholipase); Raptor (Regulatory-associated protein of mTOR); RheB (Ras homolog enriched in brain); SIRT1 (NAD-dependent deacetylase sirtuin-1); Smad2/3, Smad4, Smad7 (Mothers against decapentaplegic homolog 2/3/4/7); SOD-2 (Superoxide dismutase 2); SRC (Src kinase); Stat5 (Signal transducer and activator of transcription 5); TSC (tuberous sclerosis complex); ULK1 (Unc-51 like kinase-1).
Paper: Ghrelin-Mediated Regeneration and Plasticity After Nervous System Injury. Irina Stoyanova, et al. Front Cell Dev Biol. 2021;9:595914. PMC8046019, F1
Pathway figure: Ghrelin-induced effector pathways and unavowed signaling hotspots
